Relations of Homo sapiens RNU6-322P in Comparative Toxicogenomics Database, through Pathway Commons

RNU6-322P is affected by aristolochic acid A [PMID 33212167].